RHEA:23236: protein-glutamate methylesterase

Enzyme classification: EC 3.1.1.61, protein-glutamate methylesterase
Equation: [protein]-L-glutamate 5-O-methyl ester + H2O = L-glutamyl-[protein] + methanol + H(+)
Left side:
- [protein]-L-glutamate 5-O-methyl ester: GENERIC:10311; reactive part L-glutamate O(5)-methyl ester residue (CHEBI:82795)
- H2O [water]: CHEBI:15377; formula H2O, charge 0; SMILES O
Right side:
- L-glutamyl-[protein]: GENERIC:10208; reactive part L-glutamate residue (CHEBI:29973)
- methanol: CHEBI:17790; formula CH4O, charge 0; SMILES CO
- H(+) [hydron]: CHEBI:15378; formula H, charge 1; SMILES [H+]
Reaction SMILES (left to right): *N[C@@H](CCC(=O)OC)C(*)=O.[H]O[H]>>*N[C@@H](CCC(=O)[O-])C(*)=O.CO.[H+]
Status: approved, chemically balanced.
Gene Ontology function: GO:0008984 protein-glutamate methylesterase activity
Cross-references: EcoCyc MCPMETEST-RXN; MetaCyc MCPMETEST-RXN; KEGG R02624

Enzymes curated in Swiss-Prot (237 proteins, 146 organisms):
- Escherichia coli (strain K12): cheB, Protein-glutamate methylesterase/protein-glutamine glutaminase (P07330; experimental; PMID:2188960, PMID:358191, PMID:392505)
- Halobacterium salinarum (strain ATCC 29341 / DSM 671 / R1): cheB, Protein-glutamate methylesterase/protein-glutamine glutaminase (B0R4K0; experimental; PMID:18514223)
- Salmonella typhimurium (strain LT2 / SGSC1412 / ATCC 700720): cheB, Protein-glutamate methylesterase/protein-glutamine glutaminase (P04042; experimental; PMID:2677005, PMID:2991277, PMID:9760239)
- Agrobacterium fabrum (strain C58 / ATCC 33970) (Agrobacterium tumefaciens (strain C58)): cheB, Protein-glutamate methylesterase/protein-glutamine glutaminase (O85128; by sequence model)
- Albidiferax ferrireducens (strain ATCC BAA-621 / DSM 15236 / T118) (Rhodoferax ferrireducens): cheB2, Protein-glutamate methylesterase/protein-glutamine glutaminase 2 (Q21ZZ9; by sequence model); cheB1, Protein-glutamate methylesterase/protein-glutamine glutaminase 1 (Q221I1; by sequence model)
- Aliivibrio fischeri (strain ATCC 700601 / ES114) (Vibrio fischeri): cheB, Protein-glutamate methylesterase/protein-glutamine glutaminase (Q5E3S1; by sequence model)
- Alkalilimnicola ehrlichii (strain ATCC BAA-1101 / DSM 17681 / MLHE-1): cheB, Protein-glutamate methylesterase/protein-glutamine glutaminase (Q0A9Z5; by sequence model)
- Anaeromyxobacter dehalogenans (strain 2CP-C): cheB6, Protein-glutamate methylesterase/protein-glutamine glutaminase 6 (Q2ILG8; by sequence model); cheB1, Protein-glutamate methylesterase/protein-glutamine glutaminase 1 (Q2INJ8; by sequence model); cheB2, Protein-glutamate methylesterase/protein-glutamine glutaminase 2 (Q2INL1; by sequence model); cheB3, Protein-glutamate methylesterase/protein-glutamine glutaminase 3 (Q2IQ87; by sequence model); cheB4, Protein-glutamate methylesterase/protein-glutamine glutaminase 4 (Q2IQR9; by sequence model); cheB5, Protein-glutamate methylesterase/protein-glutamine glutaminase 5 (Q2IQS6; by sequence model)
- Archaeoglobus fulgidus (strain ATCC 49558 / DSM 4304 / JCM 9628 / NBRC 100126 / VC-16): cheB, Protein-glutamate methylesterase/protein-glutamine glutaminase (O29221; by sequence model)
- Azospirillum brasilense: cheB, Protein-glutamate methylesterase/protein-glutamine glutaminase (Q8VL08; by sequence model)
- Bacillus licheniformis (strain ATCC 14580 / DSM 13 / JCM 2505 / CCUG 7422 / NBRC 12200 / NCIMB 9375 / NCTC 10341 / NRRL NRS-1264 / Gibson 46): cheB, Protein-glutamate methylesterase/protein-glutamine glutaminase (Q65JK6; by sequence model)
- Bacillus subtilis (strain 168): cheB, Protein-glutamate methylesterase/protein-glutamine glutaminase (Q05522; by sequence model)
- Bdellovibrio bacteriovorus (strain ATCC 15356 / DSM 50701 / NCIMB 9529 / HD100): cheB, Protein-glutamate methylesterase/protein-glutamine glutaminase (P62635; by sequence model)
- Bordetella avium (strain 197N): cheB1, Protein-glutamate methylesterase/protein-glutamine glutaminase 1 (Q2KV65; by sequence model); cheB2, Protein-glutamate methylesterase/protein-glutamine glutaminase 2 (Q2L1D1; by sequence model)
- Bordetella bronchiseptica (strain ATCC BAA-588 / NCTC 13252 / RB50) (Alcaligenes bronchisepticus): cheB, Protein-glutamate methylesterase/protein-glutamine glutaminase (Q7WJE7; by sequence model)
- Bordetella parapertussis (strain 12822 / ATCC BAA-587 / NCTC 13253): cheB, Protein-glutamate methylesterase/protein-glutamine glutaminase (Q7WAA4; by sequence model)
- Bordetella pertussis (strain Tohama I / ATCC BAA-589 / NCTC 13251): cheB, Protein-glutamate methylesterase/protein-glutamine glutaminase (Q7VZ94; by sequence model)
- Borreliella burgdorferi (strain ATCC 35210 / DSM 4680 / CIP 102532 / B31) (Borrelia burgdorferi): BB_0415, Probable protein-glutamate methylesterase BB_0415 (O51376); cheB, Protein-glutamate methylesterase/protein-glutamine glutaminase (Q45047; by sequence model)
- Bradyrhizobium diazoefficiens (strain JCM 10833 / BCRC 13528 / IAM 13628 / NBRC 14792 / USDA 110): cheB3, Protein-glutamate methylesterase/protein-glutamine glutaminase of group 3 operon (Q89SQ1; by sequence model); cheB2, Protein-glutamate methylesterase/protein-glutamine glutaminase of group 2 operon (Q89T55; by sequence model)
- Burkholderia lata (strain ATCC 17760 / DSM 23089 / LMG 22485 / NCIMB 9086 / R18194 / 383): cheB2, Protein-glutamate methylesterase/protein-glutamine glutaminase 2 (Q393F2; by sequence model); cheB1, Protein-glutamate methylesterase/protein-glutamine glutaminase 1 (Q394I6; by sequence model); cheB3, Protein-glutamate methylesterase/protein-glutamine glutaminase 3 (Q39KQ1; by sequence model)
- Burkholderia mallei (strain ATCC 23344): cheB2, Protein-glutamate methylesterase/protein-glutamine glutaminase 2 (Q4V2X4; by sequence model); cheB1, Protein-glutamate methylesterase/protein-glutamine glutaminase 1 (Q62G12; by sequence model)
- Burkholderia orbicola (strain AU 1054): cheB3, Protein-glutamate methylesterase/protein-glutamine glutaminase 3 (Q1BLQ3; by sequence model); cheB2, Protein-glutamate methylesterase/protein-glutamine glutaminase 2 (Q1BMF9; by sequence model); cheB1, Protein-glutamate methylesterase/protein-glutamine glutaminase 1 (Q1BRL2; by sequence model)
- Burkholderia pseudomallei (strain 1710b): cheB2, Protein-glutamate methylesterase/protein-glutamine glutaminase 2 (Q3JJY2; by sequence model); cheB1, Protein-glutamate methylesterase/protein-glutamine glutaminase 1 (Q3JY65; by sequence model)
- Burkholderia pseudomallei (strain K96243): cheB2, Protein-glutamate methylesterase/protein-glutamine glutaminase 2 (Q63J47; by sequence model); cheB1, Protein-glutamate methylesterase/protein-glutamine glutaminase 1 (Q63PS2; by sequence model)
- Burkholderia thailandensis (strain ATCC 700388 / DSM 13276 / CCUG 48851 / CIP 106301 / E264): cheB1, Protein-glutamate methylesterase/protein-glutamine glutaminase 1 (Q2STS8; by sequence model); cheB4, Protein-glutamate methylesterase/protein-glutamine glutaminase 4 (Q2T7Z3; by sequence model); cheB3, Protein-glutamate methylesterase/protein-glutamine glutaminase 3 (Q2T8Y5; by sequence model); cheB2, Protein-glutamate methylesterase/protein-glutamine glutaminase 2 (Q2T8Y6; by sequence model)
- Caldanaerobacter subterraneus subsp. tengcongensis (strain DSM 15242 / JCM 11007 / NBRC 100824 / MB4) (Thermoanaerobacter tengcongensis): cheB, Protein-glutamate methylesterase/protein-glutamine glutaminase (Q8RAZ3; by sequence model)
- Carboxydothermus hydrogenoformans (strain ATCC BAA-161 / DSM 6008 / Z-2901): cheB2, Protein-glutamate methylesterase/protein-glutamine glutaminase 2 (Q3ADA6; by sequence model); cheB1, Protein-glutamate methylesterase/protein-glutamine glutaminase 1 (Q3ADG9; by sequence model)
- Caulobacter vibrioides (strain ATCC 19089 / CIP 103742 / CB 15) (Caulobacter crescentus): cheB1, Protein-glutamate methylesterase/protein-glutamine glutaminase 1 (O87717; by sequence model); cheB2, Protein-glutamate methylesterase/protein-glutamine glutaminase 2 (Q9AAK0; by sequence model)
- Cereibacter sphaeroides (Rhodobacter sphaeroides): cheB3, Protein-glutamate methylesterase/protein-glutamine glutaminase of group 3 operon (O33558; by sequence model); cheB2, Protein-glutamate methylesterase/protein-glutamine glutaminase of group 2 operon (Q8KLS5; by sequence model)
- Cereibacter sphaeroides (strain ATCC 17023 / DSM 158 / JCM 6121 / CCUG 31486 / LMG 2827 / NBRC 12203 / NCIMB 8253 / ATH 2.4.1.) (Rhodobacter sphaeroides): cheB2, Protein-glutamate methylesterase/protein-glutamine glutaminase 2 (Q3J1W3; by sequence model); cheB1, Protein-glutamate methylesterase/protein-glutamine glutaminase 1 (Q3J653; by sequence model)
- Chromobacterium violaceum (strain ATCC 12472 / DSM 30191 / JCM 1249 / CCUG 213 / NBRC 12614 / NCIMB 9131 / NCTC 9757 / MK): cheB3, Protein-glutamate methylesterase/protein-glutamine glutaminase 3 (Q7NSI8; by sequence model); cheB1, Protein-glutamate methylesterase/protein-glutamine glutaminase 1 (Q7NV40; by sequence model); cheB2, Protein-glutamate methylesterase/protein-glutamine glutaminase 2 (Q7NZB3; by sequence model)
- Chromohalobacter israelensis (strain ATCC BAA-138 / DSM 3043 / CIP 106854 / NCIMB 13768 / 1H11) (Chromohalobacter salexigens): cheB, Protein-glutamate methylesterase/protein-glutamine glutaminase (Q1QVY7; by sequence model)
- Clostridium acetobutylicum (strain ATCC 824 / DSM 792 / JCM 1419 / IAM 19013 / LMG 5710 / NBRC 13948 / NRRL B-527 / VKM B-1787 / 2291 / W): cheB, Protein-glutamate methylesterase/protein-glutamine glutaminase (Q97GZ3; by sequence model)
- Colwellia psychrerythraea (strain 34H / ATCC BAA-681) (Vibrio psychroerythus): cheB, Protein-glutamate methylesterase/protein-glutamine glutaminase (Q485K0; by sequence model)
- Cupriavidus metallidurans (strain ATCC 43123 / DSM 2839 / NBRC 102507 / CH34) (Ralstonia metallidurans): cheB2, Protein-glutamate methylesterase/protein-glutamine glutaminase 2 (Q1LG90; by sequence model); cheB1, Protein-glutamate methylesterase/protein-glutamine glutaminase 1 (Q1LH11; by sequence model)
- Cupriavidus pinatubonensis (strain JMP 134 / LMG 1197) (Cupriavidus necator (strain JMP 134)): cheB2, Protein-glutamate methylesterase/protein-glutamine glutaminase 2 (Q46PH7; by sequence model); cheB1, Protein-glutamate methylesterase/protein-glutamine glutaminase 1 (Q46V28; by sequence model)
- Dechloromonas aromatica (strain RCB): cheB2, Protein-glutamate methylesterase/protein-glutamine glutaminase 2 (Q47GX7; by sequence model); cheB1, Protein-glutamate methylesterase/protein-glutamine glutaminase 1 (Q47I43; by sequence model)
- Desulfitobacterium hafniense (strain Y51): cheB, Protein-glutamate methylesterase/protein-glutamine glutaminase (Q24T61; by sequence model)
- Desulfotalea psychrophila (strain LSv54 / DSM 12343): cheB, Protein-glutamate methylesterase/protein-glutamine glutaminase (Q6AJV3; by sequence model)
- Enterobacter cloacae: cheB, Protein-glutamate methylesterase/protein-glutamine glutaminase (Q9FAD8; by sequence model)
- Escherichia coli (strain UTI89 / UPEC): cheB, Protein-glutamate methylesterase/protein-glutamine glutaminase (Q1RAQ1; by sequence model)
- Escherichia coli O157:H7: cheB, Protein-glutamate methylesterase/protein-glutamine glutaminase (Q8XCF9; by sequence model)
- Escherichia coli O6:H1 (strain CFT073 / ATCC 700928 / UPEC): cheB, Protein-glutamate methylesterase/protein-glutamine glutaminase (Q8FGP5; by sequence model)
- Escherichia coli O6:K15:H31 (strain 536 / UPEC): cheB, Protein-glutamate methylesterase/protein-glutamine glutaminase (Q0TGV0; by sequence model)
- Geobacillus kaustophilus (strain HTA426): cheB, Protein-glutamate methylesterase/protein-glutamine glutaminase (Q5L0L0; by sequence model)
- Geobacter metallireducens (strain ATCC 53774 / DSM 7210 / GS-15): cheB5, Protein-glutamate methylesterase/protein-glutamine glutaminase 5 (Q39QJ2; by sequence model); cheB4, Protein-glutamate methylesterase/protein-glutamine glutaminase 4 (Q39S45; by sequence model); cheB3, Protein-glutamate methylesterase/protein-glutamine glutaminase 3 (Q39SY1; by sequence model); cheB2, Protein-glutamate methylesterase/protein-glutamine glutaminase 2 (Q39T95; by sequence model); cheB1, Protein-glutamate methylesterase/protein-glutamine glutaminase 1 (Q39WQ9; by sequence model)
- Geobacter sulfurreducens (strain ATCC 51573 / DSM 12127 / PCA): cheB1, Protein-glutamate methylesterase/protein-glutamine glutaminase 1 (P62638; by sequence model); cheB2, Protein-glutamate methylesterase/protein-glutamine glutaminase 2 (P62639; by sequence model); cheB3, Protein-glutamate methylesterase/protein-glutamine glutaminase 3 (P62640; by sequence model)
- Gluconobacter oxydans (strain 621H) (Gluconobacter suboxydans): cheB, Protein-glutamate methylesterase/protein-glutamine glutaminase (Q5FQQ0; by sequence model)
- Hahella chejuensis (strain KCTC 2396): cheB4, Protein-glutamate methylesterase/protein-glutamine glutaminase 4 (Q2SBX9; by sequence model); cheB3, Protein-glutamate methylesterase/protein-glutamine glutaminase 3 (Q2SFK0; by sequence model); cheB2, Protein-glutamate methylesterase/protein-glutamine glutaminase 2 (Q2SFY4; by sequence model); cheB1, Protein-glutamate methylesterase/protein-glutamine glutaminase 1 (Q2SPQ1; by sequence model)
- Halalkalibacterium halodurans (strain ATCC BAA-125 / DSM 18197 / FERM 7344 / JCM 9153 / C-125) (Bacillus halodurans): cheB, Protein-glutamate methylesterase/protein-glutamine glutaminase (Q9KA55; by sequence model)
- Haloarcula marismortui (strain ATCC 43049 / DSM 3752 / JCM 8966 / VKM B-1809) (Halobacterium marismortui): cheB, Protein-glutamate methylesterase/protein-glutamine glutaminase (Q5V0B3; by sequence model)
- Halobacterium salinarum (strain ATCC 700922 / JCM 11081 / NRC-1) (Halobacterium halobium): cheB, Protein-glutamate methylesterase/protein-glutamine glutaminase (P0DMI2; by sequence model)
- Hydrogenovibrio crunogenus (strain DSM 25203 / XCL-2) (Thiomicrospira crunogena): cheB, Protein-glutamate methylesterase/protein-glutamine glutaminase (Q31HL9; by sequence model)
- Idiomarina loihiensis (strain ATCC BAA-735 / DSM 15497 / L2-TR): cheB, Protein-glutamate methylesterase/protein-glutamine glutaminase (Q5QZQ3; by sequence model)
- Koribacter versatilis (strain Ellin345): cheB2, Protein-glutamate methylesterase/protein-glutamine glutaminase 2 (Q1IQS9; by sequence model); cheB1, Protein-glutamate methylesterase/protein-glutamine glutaminase 1 (Q1IRH0; by sequence model)
- Lawsonia intracellularis (strain PHE/MN1-00): cheB, Protein-glutamate methylesterase/protein-glutamine glutaminase (Q1MP86; by sequence model)
- Leptospira interrogans serogroup Icterohaemorrhagiae serovar Lai (strain 56601): cheB3, Protein-glutamate methylesterase/protein-glutamine glutaminase 3 (Q8F3H4; by sequence model); cheB2, Putative protein-glutamate methylesterase/protein-glutamine glutaminase (Q8F5D8; by similarity); cheB1, Protein-glutamate methylesterase/protein-glutamine glutaminase 1 (Q8F6P9; by sequence model)
- Leptospira interrogans serogroup Icterohaemorrhagiae serovar copenhageni (strain Fiocruz L1-130): cheB1, Protein-glutamate methylesterase/protein-glutamine glutaminase 1 (P62641; by sequence model); cheB2, Putative protein-glutamate methylesterase/protein-glutamine glutaminase (P62642; by similarity); cheB3, Protein-glutamate methylesterase/protein-glutamine glutaminase 3 (P62643; by sequence model)
- Maricaulis maris (strain MCS10) (Caulobacter maris): cheB, Protein-glutamate methylesterase/protein-glutamine glutaminase (Q0ARY3; by sequence model)
- Mesorhizobium japonicum (strain LMG 29417 / CECT 9101 / MAFF 303099) (Mesorhizobium loti (strain MAFF 303099)): cheB, Protein-glutamate methylesterase/protein-glutamine glutaminase (Q98PD1; by sequence model)
- Methanococcoides burtonii (strain DSM 6242 / NBRC 107633 / OCM 468 / ACE-M): cheB, Protein-glutamate methylesterase/protein-glutamine glutaminase (Q12YX1; by sequence model)
- Methanococcus maripaludis (strain DSM 14266 / JCM 13030 / NBRC 101832 / S2 / LL): cheB, Protein-glutamate methylesterase/protein-glutamine glutaminase (P62647; by sequence model)
- Methanosarcina acetivorans (strain ATCC 35395 / DSM 2834 / JCM 12185 / C2A): cheB1, Protein-glutamate methylesterase/protein-glutamine glutaminase 1 (Q8TLG9; by sequence model); cheB2, Protein-glutamate methylesterase/protein-glutamine glutaminase 2 (Q8TUQ0; by sequence model)
- Methanosarcina barkeri (strain Fusaro / DSM 804): cheB, Protein-glutamate methylesterase/protein-glutamine glutaminase (Q46DT6; by sequence model)
- Methanosarcina mazei (strain ATCC BAA-159 / DSM 3647 / Goe1 / Go1 / JCM 11833 / OCM 88) (Methanosarcina frisia): cheB2, Protein-glutamate methylesterase/protein-glutamine glutaminase 2 (Q8PX96; by sequence model); cheB1, Protein-glutamate methylesterase/protein-glutamine glutaminase 1 (Q8Q009; by sequence model)
- Methanospirillum hungatei JF-1 (strain ATCC 27890 / DSM 864 / NBRC 100397 / JF-1): cheB1, Protein-glutamate methylesterase/protein-glutamine glutaminase 1 (Q2FMT2; by sequence model); cheB2, Protein-glutamate methylesterase/protein-glutamine glutaminase 2 (Q2FQU2; by sequence model)
- Methylobacillus flagellatus (strain ATCC 51484 / DSM 6875 / VKM B-1610 / KT): cheB, Protein-glutamate methylesterase/protein-glutamine glutaminase (Q1GZZ0; by sequence model)
- Moorella thermoacetica (strain ATCC 39073 / JCM 9320): cheB, Protein-glutamate methylesterase/protein-glutamine glutaminase (Q2RKH8; by sequence model)
- Myxococcus xanthus: frzG, Protein-glutamate methylesterase FrzG (P31758)
- Myxococcus xanthus (strain DK1622): cheB5, Protein-glutamate methylesterase/protein-glutamine glutaminase 5 (Q1CWZ9; by sequence model); cheB4, Protein-glutamate methylesterase/protein-glutamine glutaminase 4 (Q1CX06; by sequence model); cheB3, Protein-glutamate methylesterase/protein-glutamine glutaminase 3 (Q1CZL0; by sequence model); cheB2, Protein-glutamate methylesterase/protein-glutamine glutaminase 2 (Q1D225; by sequence model); cheB1, Protein-glutamate methylesterase/protein-glutamine glutaminase 1 (Q1D359; by sequence model)
- Natronomonas pharaonis (strain ATCC 35678 / DSM 2160 / CIP 103997 / JCM 8858 / NBRC 14720 / NCIMB 2260 / Gabara) (Halobacterium pharaonis): cheB, Protein-glutamate methylesterase/protein-glutamine glutaminase (Q3IRR4; by sequence model)
- Nitratidesulfovibrio vulgaris (strain ATCC 29579 / DSM 644 / CCUG 34227 / NCIMB 8303 / VKM B-1760 / Hildenborough) (Desulfovibrio vulgaris): cheB1, Protein-glutamate methylesterase/protein-glutamine glutaminase 1 (P62636; by sequence model); cheB2, Protein-glutamate methylesterase/protein-glutamine glutaminase 2 (P62637; by sequence model)
- Nitrobacter hamburgensis (strain DSM 10229 / NCIMB 13809 / X14): cheB, Protein-glutamate methylesterase/protein-glutamine glutaminase (Q1QI44; by sequence model)
- Nitrobacter winogradskyi (strain ATCC 25391 / DSM 10237 / CIP 104748 / NCIMB 11846 / Nb-255): cheB, Protein-glutamate methylesterase/protein-glutamine glutaminase (Q3SVA1; by sequence model)
- Nitrosomonas europaea (strain ATCC 19718 / CIP 103999 / KCTC 2705 / NBRC 14298): cheB, Protein-glutamate methylesterase/protein-glutamine glutaminase (Q820K0; by sequence model)
- Nitrosospira multiformis (strain ATCC 25196 / NCIMB 11849 / C 71): cheB, Protein-glutamate methylesterase/protein-glutamine glutaminase (Q2YC79; by sequence model)
- Nocardioides sp. (strain ATCC BAA-499 / JS614): cheB, Protein-glutamate methylesterase/protein-glutamine glutaminase (A1SMR4; by sequence model)
- Nostoc punctiforme (strain ATCC 29133 / PCC 73102): cheB, Protein-glutamate methylesterase/protein-glutamine glutaminase (B2J4Q8; by sequence model)
- Oceanobacillus iheyensis (strain DSM 14371 / CIP 107618 / JCM 11309 / KCTC 3954 / HTE831): cheB, Protein-glutamate methylesterase/protein-glutamine glutaminase (Q8EQW0; by sequence model)
- Oleidesulfovibrio alaskensis (strain ATCC BAA-1058 / DSM 17464 / G20) (Desulfovibrio alaskensis): cheB2, Protein-glutamate methylesterase/protein-glutamine glutaminase 2 (Q30ZJ5; by sequence model); cheB1, Protein-glutamate methylesterase/protein-glutamine glutaminase 1 (Q311M8; by sequence model)
- Paraburkholderia xenovorans (strain LB400): cheB, Protein-glutamate methylesterase/protein-glutamine glutaminase (Q13SY2; by sequence model)
- Paramagnetospirillum magneticum (strain ATCC 700264 / AMB-1) (Magnetospirillum magneticum): cheB3, Protein-glutamate methylesterase/protein-glutamine glutaminase 3 (Q2W2W9; by sequence model); cheB2, Protein-glutamate methylesterase/protein-glutamine glutaminase 2 (Q2W5V5; by sequence model); cheB1, Protein-glutamate methylesterase/protein-glutamine glutaminase 1 (Q2WAJ8; by sequence model)
- Pectobacterium atrosepticum (strain SCRI 1043 / ATCC BAA-672) (Erwinia carotovora subsp. atroseptica): cheB, Protein-glutamate methylesterase/protein-glutamine glutaminase (Q6D6I7; by sequence model)
- Photobacterium profundum (strain SS9): cheB2, Protein-glutamate methylesterase/protein-glutamine glutaminase 2 (Q6LTM2; by sequence model); cheB1, Protein-glutamate methylesterase/protein-glutamine glutaminase 1 (Q6LU34; by sequence model)
- Photorhabdus laumondii subsp. laumondii (strain DSM 15139 / CIP 105565 / TT01) (Photorhabdus luminescens subsp. laumondii): cheB, Protein-glutamate methylesterase/protein-glutamine glutaminase (Q7N5T1; by sequence model)
- Pseudoalteromonas atlantica (strain T6c / ATCC BAA-1087): cheB, Protein-glutamate methylesterase/protein-glutamine glutaminase (Q15RF6; by sequence model)
- Pseudoalteromonas translucida (strain TAC 125): cheB, Protein-glutamate methylesterase/protein-glutamine glutaminase (Q3IDZ3; by sequence model)
- Pseudomonas aeruginosa (strain ATCC 15692 / DSM 22644 / CIP 104116 / JCM 14847 / LMG 12228 / 1C / PRS 101 / PAO1): cheB1, Protein-glutamate methylesterase/protein-glutamine glutaminase 1 (O87125; by sequence model); cheB3, Protein-glutamate methylesterase/protein-glutamine glutaminase 3 (Q9HXT8; by sequence model); cheB2, Protein-glutamate methylesterase/protein-glutamine glutaminase 2 (Q9I6V9; by sequence model)
- Pseudomonas fluorescens (strain ATCC BAA-477 / NRRL B-23932 / Pf-5): cheB2, Protein-glutamate methylesterase/protein-glutamine glutaminase 2 (Q4KG36; by sequence model); cheB1, Protein-glutamate methylesterase/protein-glutamine glutaminase 1 (Q4KHL8; by sequence model)
- Pseudomonas fluorescens (strain Pf0-1): cheB2, Protein-glutamate methylesterase/protein-glutamine glutaminase 2 (Q3KFZ6; by sequence model); cheB1, Protein-glutamate methylesterase/protein-glutamine glutaminase 1 (Q3KHF6; by sequence model)
- Pseudomonas putida (Arthrobacter siderocapsulatus): cheB, Protein-glutamate methylesterase/protein-glutamine glutaminase (O52262; by sequence model)
- Pseudomonas putida (strain ATCC 47054 / DSM 6125 / CFBP 8728 / NCIMB 11950 / KT2440): cheB1, Protein-glutamate methylesterase/protein-glutamine glutaminase of group 1 operon (Q88EW5; by sequence model); cheB3, Protein-glutamate methylesterase/protein-glutamine glutaminase of group 3 operon (Q88MS5; by sequence model)
- Pseudomonas savastanoi pv. phaseolicola (strain 1448A / Race 6) (Pseudomonas syringae pv. phaseolicola (strain 1448A / Race 6)): cheB3, Protein-glutamate methylesterase/protein-glutamine glutaminase 3 (Q48F23; by sequence model); cheB2, Protein-glutamate methylesterase/protein-glutamine glutaminase 2 (Q48GG6; by sequence model); cheB1, Protein-glutamate methylesterase/protein-glutamine glutaminase 1 (Q48ND9; by sequence model)
- Pseudomonas syringae pv. syringae (strain B728a): cheB3, Protein-glutamate methylesterase/protein-glutamine glutaminase 3 (Q4ZQV7; by sequence model); cheB2, Protein-glutamate methylesterase/protein-glutamine glutaminase 2 (Q4ZWW3; by sequence model); cheB1, Protein-glutamate methylesterase/protein-glutamine glutaminase 1 (Q4ZYD3; by sequence model)
- Pseudomonas syringae pv. tomato (strain ATCC BAA-871 / DC3000): cheB1, Protein-glutamate methylesterase/protein-glutamine glutaminase 1 (Q884V3; by sequence model); cheB3, Protein-glutamate methylesterase/protein-glutamine glutaminase 3 (Q886S8; by sequence model); cheB2, Protein-glutamate methylesterase/protein-glutamine glutaminase 2 (Q888V8; by sequence model)
- Pyrococcus abyssi (strain GE5 / Orsay): cheB, Protein-glutamate methylesterase/protein-glutamine glutaminase (Q9UYF3; by sequence model)
- Pyrococcus horikoshii (strain ATCC 700860 / DSM 12428 / JCM 9974 / NBRC 100139 / OT-3): cheB, Protein-glutamate methylesterase/protein-glutamine glutaminase (O58192; by sequence model)
- Ralstonia nicotianae (strain ATCC BAA-1114 / GMI1000) (Ralstonia solanacearum): cheB, Protein-glutamate methylesterase/protein-glutamine glutaminase (Q8XQ83; by sequence model)
- Rhizobium etli (strain ATCC 51251 / DSM 11541 / JCM 21823 / NBRC 15573 / CFN 42): cheB, Protein-glutamate methylesterase/protein-glutamine glutaminase (Q2KCH8; by sequence model)
- Rhizobium johnstonii (strain DSM 114642 / LMG 32736 / 3841) (Rhizobium leguminosarum bv. viciae): cheB2, Protein-glutamate methylesterase/protein-glutamine glutaminase 2 (Q1MC14; by sequence model); cheB1, Protein-glutamate methylesterase/protein-glutamine glutaminase 1 (Q1MLG8; by sequence model)
- Rhizobium meliloti (strain 1021) (Ensifer meliloti) (Sinorhizobium meliloti): cheB1, Protein-glutamate methylesterase/protein-glutamine glutaminase of group 1 operon (Q52883; by sequence model); cheB3, Protein-glutamate methylesterase/protein-glutamine glutaminase of group 3 operon (Q92YM4; by sequence model)
- Rhodopseudomonas palustris (strain ATCC BAA-98 / CGA009): cheB2, Protein-glutamate methylesterase/protein-glutamine glutaminase of group 2 operon (P62644; by sequence model); cheB3, Protein-glutamate methylesterase/protein-glutamine glutaminase of group 3 operon (P62645; by sequence model)
- Rhodopseudomonas palustris (strain BisB18): cheB3, Protein-glutamate methylesterase/protein-glutamine glutaminase 3 (Q20XE6; by sequence model); cheB2, Protein-glutamate methylesterase/protein-glutamine glutaminase 2 (Q20XK3; by sequence model); cheB1, Protein-glutamate methylesterase/protein-glutamine glutaminase 1 (Q20YL8; by sequence model)
- Rhodopseudomonas palustris (strain BisB5): cheB, Protein-glutamate methylesterase/protein-glutamine glutaminase (Q132U2; by sequence model)
- Rhodopseudomonas palustris (strain HaA2): cheB, Protein-glutamate methylesterase/protein-glutamine glutaminase (Q2IT50; by sequence model)
- Rhodospirillum centenum (strain ATCC 51521 / SW): cheB, Protein-glutamate methylesterase/protein-glutamine glutaminase of group 2 operon (P72253; by sequence model)
- Rhodospirillum rubrum (strain ATCC 11170 / ATH 1.1.1 / DSM 467 / LMG 4362 / NCIMB 8255 / S1): cheB3, Protein-glutamate methylesterase/protein-glutamine glutaminase 3 (Q2RRX2; by sequence model); cheB2, Protein-glutamate methylesterase/protein-glutamine glutaminase 2 (Q2RUI8; by sequence model); cheB1, Protein-glutamate methylesterase/protein-glutamine glutaminase 1 (Q2RX18; by sequence model)
- Roseobacter denitrificans (strain ATCC 33942 / OCh 114) (Erythrobacter sp. (strain OCh 114)) (Roseobacter denitrificans): cheB, Protein-glutamate methylesterase/protein-glutamine glutaminase (Q167K9; by sequence model)
- Saccharophagus degradans (strain 2-40 / ATCC 43961 / DSM 17024): cheB2, Protein-glutamate methylesterase/protein-glutamine glutaminase 2 (Q21G20; by sequence model); cheB1, Protein-glutamate methylesterase/protein-glutamine glutaminase 1 (Q21IQ9; by sequence model)
- Salinibacter ruber (strain DSM 13855 / M31): cheB, Protein-glutamate methylesterase/protein-glutamine glutaminase (Q2RZD2; by sequence model)
- Salmonella choleraesuis (strain SC-B67): cheB, Protein-glutamate methylesterase/protein-glutamine glutaminase (Q57N81; by sequence model)
- Salmonella paratyphi A (strain ATCC 9150 / SARB42): cheB, Protein-glutamate methylesterase/protein-glutamine glutaminase (Q5PMY3; by sequence model)
- Salmonella typhi: cheB, Protein-glutamate methylesterase/protein-glutamine glutaminase (Q8Z5V2; by sequence model)
- Shewanella denitrificans (strain OS217 / ATCC BAA-1090 / DSM 15013): cheB2, Protein-glutamate methylesterase/protein-glutamine glutaminase 2 (Q12IZ9; by sequence model); cheB1, Protein-glutamate methylesterase/protein-glutamine glutaminase 1 (Q12PJ3; by sequence model)
- Shewanella frigidimarina (strain NCIMB 400): cheB, Protein-glutamate methylesterase/protein-glutamine glutaminase (Q085K9; by sequence model)
- Shewanella oneidensis (strain ATCC 700550 / JCM 31522 / CIP 106686 / LMG 19005 / NCIMB 14063 / MR-1): cheB1, Protein-glutamate methylesterase/protein-glutamine glutaminase 1 (Q8ECD7; by sequence model); cheB3, Protein-glutamate methylesterase/protein-glutamine glutaminase 3 (Q8EEQ0; by sequence model); cheB2, Protein-glutamate methylesterase/protein-glutamine glutaminase 2 (Q8EF61; by sequence model)
- Shewanella sp. (strain MR-4): cheB2, Protein-glutamate methylesterase/protein-glutamine glutaminase 2 (Q0HIF6; by sequence model); cheB1, Protein-glutamate methylesterase/protein-glutamine glutaminase 1 (Q0HKN5; by sequence model)
- Shewanella sp. (strain MR-7): cheB2, Protein-glutamate methylesterase/protein-glutamine glutaminase 2 (Q0HVI0; by sequence model); cheB1, Protein-glutamate methylesterase/protein-glutamine glutaminase 1 (Q0HWY6; by sequence model)
- Shigella boydii serotype 4 (strain Sb227): cheB, Protein-glutamate methylesterase/protein-glutamine glutaminase (Q322K2; by sequence model)
- Shigella flexneri: cheB, Protein-glutamate methylesterase/protein-glutamine glutaminase (Q83R52; by sequence model)
- Shigella sonnei (strain Ss046): cheB, Protein-glutamate methylesterase/protein-glutamine glutaminase (Q3Z2R1; by sequence model)
- Sulfurimonas denitrificans (strain ATCC 33889 / DSM 1251) (Thiomicrospira denitrificans (strain ATCC 33889 / DSM 1251)): cheB, Protein-glutamate methylesterase/protein-glutamine glutaminase (Q30RX5; by sequence model)
- Symbiobacterium thermophilum (strain DSM 24528 / JCM 14929 / IAM 14863 / T): cheB, Protein-glutamate methylesterase/protein-glutamine glutaminase (Q67P67; by sequence model)
- Syntrophomonas wolfei subsp. wolfei (strain DSM 2245B / Goettingen): cheB3, Protein-glutamate methylesterase/protein-glutamine glutaminase 3 (Q0AWZ8; by sequence model); cheB2, Protein-glutamate methylesterase/protein-glutamine glutaminase 2 (Q0AXB7; by sequence model); cheB1, Protein-glutamate methylesterase/protein-glutamine glutaminase 1 (Q0AYL3; by sequence model)
- Syntrophotalea carbinolica (strain DSM 2380 / NBRC 103641 / GraBd1) (Pelobacter carbinolicus): cheB, Protein-glutamate methylesterase/protein-glutamine glutaminase (Q3A5A8; by sequence model)
- Syntrophus aciditrophicus (strain SB): cheB1, Protein-glutamate methylesterase/protein-glutamine glutaminase 1 (Q2LR65; by sequence model); cheB2, Protein-glutamate methylesterase/protein-glutamine glutaminase 2 (Q2LSL3; by sequence model)
- Thermococcus kodakarensis (strain ATCC BAA-918 / JCM 12380 / KOD1) (Pyrococcus kodakaraensis (strain KOD1)): cheB, Protein-glutamate methylesterase/protein-glutamine glutaminase (Q5JF95; by sequence model)
- Thermotoga maritima (strain ATCC 43589 / DSM 3109 / JCM 10099 / NBRC 100826 / MSB8): cheB, Protein-glutamate methylesterase/protein-glutamine glutaminase (Q9WYN9; by sequence model); cheD, Chemoreceptor glutamine deamidase CheD (Q9X005)
- Thiobacillus denitrificans (strain ATCC 25259 / T1): cheB, Protein-glutamate methylesterase/protein-glutamine glutaminase (Q3SIG0; by sequence model)
- Treponema denticola (strain ATCC 35405 / DSM 14222 / CIP 103919 / JCM 8153 / KCTC 15104): cheB, Protein-glutamate methylesterase/protein-glutamine glutaminase (P62646; by sequence model)
- Treponema pallidum (strain DSM 117211 / Nichols): cheB, Protein-glutamate methylesterase/protein-glutamine glutaminase (O83639; by sequence model)
- Trichodesmium erythraeum (strain IMS101): cheB, Protein-glutamate methylesterase/protein-glutamine glutaminase (Q10WZ6; by sequence model)
- Vibrio cholerae serotype O1 (strain ATCC 39315 / El Tor Inaba N16961): cheB1, Protein-glutamate methylesterase/protein-glutamine glutaminase 1 (Q9KQD8; by sequence model); cheB3, Protein-glutamate methylesterase/protein-glutamine glutaminase 3 (Q9KS59; by sequence model)
- Vibrio parahaemolyticus serotype O3:K6 (strain RIMD 2210633): cheB, Protein-glutamate methylesterase/protein-glutamine glutaminase (Q87MK5; by sequence model)
- Vibrio vulnificus (strain CMCP6): cheB2, Protein-glutamate methylesterase/protein-glutamine glutaminase 2 (Q8D4X6; by sequence model); cheB1, Protein-glutamate methylesterase/protein-glutamine glutaminase 1 (Q8DB67; by sequence model)
- Vibrio vulnificus (strain YJ016): cheB2, Protein-glutamate methylesterase/protein-glutamine glutaminase 2 (Q7MBQ5; by sequence model); cheB1, Protein-glutamate methylesterase/protein-glutamine glutaminase 1 (Q7MIQ5; by sequence model)
- Xanthomonas campestris pv. campestris (strain 8004): cheB2, Protein-glutamate methylesterase/protein-glutamine glutaminase 2 (Q4UU97; by sequence model); cheB1, Protein-glutamate methylesterase/protein-glutamine glutaminase 1 (Q4UWU6; by sequence model)
- Xanthomonas campestris pv. campestris (strain ATCC 33913 / DSM 3586 / NCPPB 528 / LMG 568 / P 25): cheB2, Protein-glutamate methylesterase/protein-glutamine glutaminase 2 (Q8P7A6; by sequence model); cheB1, Protein-glutamate methylesterase/protein-glutamine glutaminase 1 (Q8P9J7; by sequence model)
- Xanthomonas citri pv. citri (strain 306): cheB2, Protein-glutamate methylesterase/protein-glutamine glutaminase 2 (Q8PIM5; by sequence model); cheB1, Protein-glutamate methylesterase/protein-glutamine glutaminase 1 (Q8PLB4; by sequence model)
- Xanthomonas euvesicatoria pv. vesicatoria (strain 85-10) (Xanthomonas campestris pv. vesicatoria): cheB2, Protein-glutamate methylesterase/protein-glutamine glutaminase 2 (Q3BR57; by sequence model); cheB1, Protein-glutamate methylesterase/protein-glutamine glutaminase 1 (Q3BUA2; by sequence model)
- Xanthomonas oryzae pv. oryzae (strain KACC10331 / KXO85): cheB2, Protein-glutamate methylesterase/protein-glutamine glutaminase 2 (Q5GYV8; by sequence model); cheB1, Protein-glutamate methylesterase/protein-glutamine glutaminase 1 (Q5H2V2; by sequence model)
- Xanthomonas oryzae pv. oryzae (strain MAFF 311018): cheB2, Protein-glutamate methylesterase/protein-glutamine glutaminase 2 (Q2P1V8; by sequence model); cheB1, Protein-glutamate methylesterase/protein-glutamine glutaminase 1 (Q2P5Q6; by sequence model)
- Yersinia pestis: cheB, Protein-glutamate methylesterase/protein-glutamine glutaminase (Q8ZFM0; by sequence model)
- Yersinia pestis bv. Antiqua (strain Antiqua): cheB, Protein-glutamate methylesterase/protein-glutamine glutaminase (Q1C6W3; by sequence model)
- Yersinia pestis bv. Antiqua (strain Nepal516): cheB, Protein-glutamate methylesterase/protein-glutamine glutaminase (Q1CI99; by sequence model)
- Yersinia pseudotuberculosis serotype I (strain IP32953): cheB, Protein-glutamate methylesterase/protein-glutamine glutaminase (Q669T5; by sequence model)

Literature: PMID:6384215, PMID:6469959
